Pathway figure: Ghrelin mitigates inflammation by suppressing NFKB signaling
Paper: Ghrelin–LEAP2 interactions along the stomach–liver axis. Katsuya Sakai, et al. Endocr J. 2025 Apr 1;72(4). PMC11997273, F5
Automatic matches of the figure's words to Homo sapiens gene names (unchecked): TNF, IL1A, IL1B, LRBA, NFKBIA, NFKB1, IL18

Caption: Several cytokines, including TNF-α and IL-1β, activate the NF-κB signaling pathway by phosphorylation of the NF-κB inhibitor IκBα, leading to its ubiquitin-dependent degradation. Activated NF-κB members translocate into the nucleus and induce transcription of inflammatory genes, including Nlrp3, Tnf-α, Il-1β, and Il-18. Ghrelin suppresses the NF-κB signaling pathway by inhibiting IκBα phosphorylation, resulting in anti-inflammatory activity. Ghrelin also inhibits the microglial production of cytokines such as TNF-α, IL-1β, and IL-6. Anamorelin appears to suppress inflammation in a GHSR-dependent manner
